Banxia Xiexin Decoction Underlying Chronic Atrophic Gastritis via Network Pharmacology, Molecular Docking, and Molecular Dynamics Simulations
Mechanisms of Banxia Xiexin Decoction Underlying Chronic Atrophic Gastritis via Network Pharmacology, Molecular Docking, and Molecular Dynamics Simulations. Cheng Chang, et al. Comput Math Methods Med. 2022;2022:4237040. PMC9499768, F4

Graph of protein-protein interactions. (a) General view of the interactions of proteins and clustered proteins. (b) Five protein clusters are associated with the Gastrin signaling pathway, MAPK signaling pathway, Apoptosis, G alpha (q) signalling events and collagen catabolic process. These circles represent the target protein, and the line represents the interaction of the target protein.

Automatic matches of the figure's words to Homo sapiens gene names (unchecked): PGR, REG3A, ASAP2, MRPS30, PAPOLA, PDAP1, TUSC2, ASAP1, CUX1, CYTIP, CRTAP, LYPLA2P1, AMACR, CTSL
